Pathway figure: Schematic view of membrane channels, Ca2+ and inorganic phosphate (Pi) ion trafficking and amorphous calcium phosphate (ACP)/HA formation
Paper: Coupling of Intracellular Calcium Homeostasis and Formation and Secretion of Matrix Vesicles: Their Role in the Mechanism of Biomineralization. Azzurra Margiotta, et al. Cells. 2025 May;14(10). PMC12110717, F2
Possible Homo sapiens genes, matched automatically to the figure's text: HDAC4, TMCO1, PANX3

Caption: Schematic view of membrane channels, Ca2+ and inorganic phosphate (Pi) ion trafficking and amorphous calcium phosphate (ACP)/HA formation. Calcium transporters located at the PM, ER, mitochondria, and lysosomes (Lys) work coordinately to regulate specific functions, which include calcium sensing, calcium homeostasis, signal transduction, and organelle calcium loading. The Ca2+/CaN/NFAT signaling pathway promotes the process of osteoblast differentiation mediated by the nuclear translocation of NFAT. Ca2+ and Pi ions are represented as dark green and yellow spheres, respectively
